Type: complex
Organism: Homo sapiens

Targets:
[this complex] up-regulates the activity of RAB7A as a guanine nucleotide exchange factor. PMID 33144569

Regulator: MON1-CCZ1B guanyl-nucleotide exchange factor complex, MON1B variant
Identifier: SIGNOR-C636
Members: RMC1, CCZ1B, MON1B